Target: NOP53
Organism: Homo sapiens
Identifier: Q9NZM5
Protein name: Ribosome biogenesis protein NOP53

Regulation collected from pathway and interaction resources:
- ATM (Serine-protein kinase ATM) inhibits NOP53 [PhosphoSite, RLIMS-P, SIGNOR, iPTMnet; PMID 27829214]
- HIF1A (Hypoxia-inducible factor 1-alpha) regulates transcription of NOP53 [HTRIdb; PMID 19828020]
- Phosphorylation at Ser233 by ATM [PhosphoSite, SIGNOR; PMID 27829214]
- Phosphorylation at Thr289 by ATM [PhosphoSite, RLIMS-P, SIGNOR; PMID 27829214]
- Binding partners, no direction known: EIF2AK2 [HINT, InnateDB; PMID 21903422, 32707033]; HAP1 [HPRD, SPIKE; PMID 16169070, 16713569]; HMGB2 [HINT, IntAct; PMID 31694235, 32867128]; TSPYL2 [HINT, HuRI, IntAct; PMID 33961781, 32296183]

Intercellular roles and location: intracellular